OR8S1 (olfactory receptor, family 8, subfamily S, member 1)
Signalling relations curated in SPIKE. Organism: Homo sapiens.

- Member of: Olfactory receptors-F8 (family)